Organism: Saccharomyces cerevisiae S288C
EC: 1.16.1.9
Location: Cell membrane; Multi-pass membrane protein
General function: Involved in oxidoreductase activity
Specific function: Metalloreductase responsible for reducing extracellular iron and copper prior to import. Catalyzes the reductive uptake of Fe(3+)-salts and Fe(3+) bound to catecholate or hydroxamate siderophores. Fe(3+) is reduced to Fe(2+), which then dissociates from the siderophore and can be imported by the high-affinity Fe(2+) transport complex in the plasma membrane. Also participates in Cu(2+) reduction and Cu(+) uptake

Metabolites
Iron(3+); Iron(2+); NADPH; NADP

Gene Ontology
Component: cell part; membrane part; intrinsic to membrane; integral to membrane
Function: purine nucleoside binding; adenyl nucleotide binding; FAD or FADH2 binding; ion binding; cation binding; metal ion binding; transition metal ion binding; iron ion binding; catalytic activity; oxidoreductase activity; electron carrier activity; binding; nucleoside binding
Process: metabolic process; oxidation reduction

References
PMID 1570306, PMID 9169871, PMID 1431884, PMID 7720713, PMID 7814363, PMID 8662826, PMID 8662973, PMID 8940093, PMID 9153234, PMID 9200812, PMID 9726978, PMID 10341420, PMID 11120744, PMID 12954629, PMID 14562106, PMID 15288128, PMID 16000801, PMID 16024809, PMID 17507646

Protein: Ferric/cupric reductase transmembrane component 1 (FRE1, YLR214W, UniProt P32791); also called Ferric-chelate reductase 1